CALM3: pathway-derived functional interactions
Reactome functional interaction network. Organism: Homo sapiens.

- CALM3 acts on [activation, same complex, same reaction, shared input] CAMK2G, NFATC1, NFATC3.
- CALM3 acts on [activation, same complex, same reaction] CAMKK2, CAV1, HSP90AA1, NFATC2, NOS3, PPP3CA, PPP3CB, PPP3CC.
- CALM3 acts on [activation] CSNK1A1, LNPEP, MAP2K3, MAP2K6, SLC2A4, STAT1.
- CALM3 inhibits (-) [inhibition] SMAD2.
- CALM3 inhibits (-) and is acted on by [activation, inhibition] MAPK1, MAPK3.
- CALM3 is acted on by [activation, same complex, same reaction, shared input] CAMK2B.
- CALM3 is acted on by [activation, same reaction] MYH9, RHOQ.
- CALM3 is acted on by [activation] C2CD5, EGF, EGFR, FGF11, FGF12, FGF13, FGF14, IFNG, IFNGR1, JAK1, JAK2, MTOR, MYO5A, RAB10, RAB11A, RAB13, RAB14, RAB8A, RANGRF, SRI.
- CALM3 is functionally linked, without direction, to [activation, inhibition, same complex, same reaction] RAC1.
- CALM3 is functionally linked, without direction, to [activation, inhibition] PLN.
- CALM3 is functionally linked, without direction, to [same complex, same reaction, shared input] CAMK2A, CAMK4.
- CALM3 is functionally linked, without direction, to [same complex, same reaction] ACTN2, ADCY1, ADCY8, AKT1, ARL2, CAMK1, CAMKK1, CNGA1, CNGB1, DLG1, DLG2, DLG3, DLG4, EXOC1, EXOC2, EXOC3, EXOC4, EXOC5, EXOC6, EXOC7, EXOC8, GRIN1, GRIN2A, GRIN2B, GRK2, LRRC7, MYLK, NEFL, NRGN, PPP3R1, RALA, RASGRF1, RASGRF2, TRPV4.
- CALM3 is functionally linked, without direction, to [same complex, shared input] CABIN1, CAMK2D, FKBP8, MAP3K5, MEF2D, SLC9A1, YWHAQ.
- CALM3 is functionally linked, without direction, to [same complex] BAD, GAP43, GRIK2, ITPKA, ITPKB, ITPKC, MYO1C, NCALD, PHKA1, PHKA2, PHKB, PHKG1, PHKG2, SFN, YWHAB, YWHAE, YWHAG, YWHAH, YWHAZ.
- CALM3 is functionally linked, without direction, to [same reaction] ADCY2, ADCY3, ADCY4, ADCY5, ADCY6, ADCY7, ADCY9, ARHGEF7, ASPH, ATP2A1, ATP2A2, ATP2A3, CAMKMT, CREB1, FKBP1B, GIT1, GPS2, GRIA1, GRIA2, GRIA3, GRIA4, GRK1, HDAC3, HRAS, MECP2, MYH10, MYH11, MYH14, MYL10, MYL11, MYL12A, MYL12B, MYL5, MYL6, MYL6B, MYL7, MYL9, NCOR1, NCOR2, NRAS, PDE1A, PDE1B, PDE1C, PPM1E, PPM1F, PPP1R1B, PRKAA1, PRKAA2, PRKAB1, PRKAB2, PRKACA, PRKAG1, PRKAG2, PRKAG3, PRKCZ, PYGB, PYGL, PYGM, RYR1, RYR2, RYR3, SCN1B, SCN5A, SLC8A1, SLC8A2, SLC8A3, STX4, STXBP4, TBL1X, TBL1XR1, TRDN, TRIP10, VAMP2.
- CALM3 is functionally linked, without direction, to [shared input] BCL2, CHP1, MAPK8, MAPK9, PAFAH1B1, TBC1D4.
- CALM3 is inhibited by (-) [inhibition, same complex, same reaction] CDC42, IQGAP1, IQGAP2, IQGAP3, KRAS.
- CALM3 is inhibited by (-) [inhibition, same complex] PDE6D.
- CALM3 is inhibited by (-) [inhibition] CLIC2, FKBP1A, PAK2, PPIA, PPP1CB, PPP1R12A, PPP1R12B, PRKCA, PRKCD, PRKCG, SLN.